Category: Other tissues tested
Organism: Homo sapiens
Source: UniProt tissue, tissue

Members (17):
ASB17, COL20A1, DEFB104A, ERC1, GALNT13, GOLGA5, IL36A, KCNK16, LPAL2, LRRC39, MBD3L1, MFI, NRSN1, PHKA1, SCGB3A2, SLC13A1, ZNF470